# ENTPD1
Organism: Homo sapiens
Identifier: P49961
Protein name: Ectonucleoside triphosphate diphosphohydrolase 1

Regulation collected from pathway and interaction resources:
- MYC (Myc proto-oncogene protein) inhibits ENTPD1 [SPIKE; PMID 17093053]
- SP1 (Transcription factor Sp1) activates ENTPD1 [SPIKE; PMID 18812468]
- Signalling regulators without a cited paper, each acts on ENTPD1: ADORA3 [CellChatDB]
- ATF2 (Cyclic AMP-dependent transcription factor ATF-2) induces transcription of ENTPD1 [Pavlidis2021, ReMap, DoRothEA confidence D; PMID 20178980]
- CREB1 (Cyclic AMP-responsive element-binding protein 1) induces transcription of ENTPD1 [Pavlidis2021; PMID 20178980]
- FOXP3 (Forkhead box protein P3) regulates transcription of ENTPD1 [HTRIdb; PMID 20554955]
- GFI1 (Zinc finger protein Gfi-1) represses transcription of ENTPD1 [ExTRI, NTNU.Curated; PMID 22406269]
- STAT3 (Signal transducer and activator of transcription 3) induces transcription of ENTPD1 [ExTRI, NTNU.Curated; PMID 22406269]
- Transcription factors without a cited paper, each regulates transcription of ENTPD1: RELA [KEGG, ReMap, DoRothEA confidence B]
- Binding partners, no direction known: RANBP9 [HPRD, Lit-BM-17; PMID 16478441]

Intercellular roles and location: adhesion, cell adhesion, cell surface, cell surface enzyme, cell surface ligand, ecm, extracellular, plasma membrane, receptor, transmembrane